Organism: Salmonella choleraesuis (strain SC-B67)

Sub-pathway: agmatine from L-arginine
Step 1 of 1: Biosynthetic arginine decarboxylase, gene speA (SCH_3026), UniProt Q57K30, EC 4.1.1.19
  L-arginine + H(+) = agmatine + CO2 [RHEA:17641]
  Cofactors: Mg(2+), pyridoxal 5'-phosphate
  Function: Catalyzes the biosynthesis of agmatine from arginine.
  Evidence for the pathway: by sequence model

Pathway: agmatine biosynthesis (amine and polyamine biosynthesis) in Salmonella choleraesuis (strain SC-B67).
